OR13J1 (olfactory receptor, family 13, subfamily J, member 1)
Signalling relations curated in SPIKE. Organism: Homo sapiens.

Member of: Olfactory receptors-F13 (family)